A human gene variant entry

## Variations
  mutations; OmimVar: 602671

## Networks
  Glycogen metabolism (nt06017)

## Diseases
  Glycogen storage disease type I (H01939)

This variant is SLC37A4 mutation.
KEGG variant 2542v1, Homo sapiens
Type: 
Gene: SLC37A4  solute carrier family 37 member 4

## References
  Narisawa K et al. A new variant of glycogen storage disease type I probably due to a defect in the glucose-6-phosphate transport system. Biochem Biophys Res Commun 83:1360-4 (1978) PMID:212064
  Veiga-da-Cunha M et al. A gene on chromosome 11q23 coding for a putative glucose- 6-phosphate translocase is mutated in glycogen-storage disease types Ib and Ic. Am J Hum Genet 63:976-83 (1998) PMID:9758626
